L-serine hydro-lyase (adding homocysteine)
KEGG reaction R01289

Equation
L-Serine + L-Homocysteine <=> Cystathionine + H2O

Compounds
  H2O (C00001, H2O)
  L-Serine (C00065, C3H7NO3)
  L-Homocysteine (C00155, C4H9NO2S)
  Cystathionine (C00542, C7H14N2O4S)

Substrate-product pairs
  L-Homocysteine / Cystathionine (RC00069)
  L-Serine / Cystathionine (RC00489)

Enzymes
  cystathionine beta-synthase (EC 4.2.1.22)
